Organism: Arabidopsis thaliana
Source: AGRIS AtRegNet

Targets (1):
- BLH3 (AT1G75410), BEL1-like homeodomain 3: direct, Taylor-Teeples et al. 2014, PMID 25533953

Regulon: HSL1 regulon
Regulator gene: AT4G32010, HSI2-like 1
